tapt1b (ZFIN:ZDB-GENE-030131-4025)
Organism: Danio rerio
Type: Gene Ontology causal activity model

Annotated activities:
- tapt1b acts causally upstream of or within cranial skeletal system development [PMID 26365339]
- tapt1b acts causally upstream of or within ossification [PMID 26365339]